Pathway: phosphatidylethanolamine biosynthesis
Organism: Mycobacterium avium (strain 104)

Class: Phospholipid metabolism

Sub-pathway: phosphatidylethanolamine from CDP-diacylglycerol
Step 2 of 2: Phosphatidylserine decarboxylase proenzyme, gene psd (MAV_4713), UniProt A0QLQ2, EC 4.1.1.65
  a 1,2-diacyl-sn-glycero-3-phospho-L-serine + H(+) = a 1,2-diacyl-sn-glycero-3-phosphoethanolamine + CO2 [RHEA:20828]
  Cofactors: pyruvate
  Location: Cell membrane; Peripheral membrane protein
  Evidence for the pathway: by sequence model
